Caption: Effects of estrogens on myeloid-derived suppressor cells in cancer and autoimmune diseases. Estrogens promote the development of estrogen receptor-positive cancers, but not estrogen receptor-negative cancers, by binding to the ER and activating signaling. Estrogens activate the STAT3 pathway in bone marrow myeloid precursors through the ER, leading to increased MDSCs with immunosuppressive activity on T cells in the tumor microenvironment. Estrogens also contribute to the accumulation of MDSCs in blood by promoting TNF-α secretion in SLE. MDSCs have a proinflammatory role in the pathogenesis of SLE by regulating the Th17 cell/Treg balance. Estrogens are strongly implicated in the gender differences in autoimmune diseases and may have an important role in MDSCs. EAE, experimental autoimmune encephalomyelitis; ER, estrogen receptor; MDSC, myeloid-derived suppressor cell; MS, multiple sclerosis; RA, rheumatoid arthritis; SLE, systemic lupus erythematosus; STAT3, signal transducer and activator of transcription factor 3; Th17, T helper type 17; TNF, tumor necrosis factor; Treg, regulatory T cell; T1D, type 1 diabetes mellitus.
Paper: Roles of estrogens on myeloid-derived suppressor cells in cancer and autoimmune diseases. Jing Ren, et al. Cell Mol Immunol. 2018 Jul;15(7):724-726. PMC6123408, F1
Pathway figure: Effects of estrogens on myeloid-derived suppressor cells in cancer and autoimmune diseases
